Curated chemical-gene interactions, Comparative Toxicogenomics Database
Organism: Homo sapiens

Effects on cell and tissue processes:
- the compound affects developmental growth, in Fetus (PMID 25095280)
- [the compound affects regulation of thyroid hormone generation] which affects the abundance of Thyroxine, in Plasma (PMID 32311629)

Compound: N-ethyl perfluorooctane sulfonamido acetate (MeSH C542083)
